# CERF chromatin remodelling complex, SMARCA1 variant
Organism: Homo sapiens
Complex Portal accession: CPX-446
Also called: CECR2:SNF2L complex; Cat eye syndrome critical region protein 2:SMARCA1 complex; CECR2:SNF2L1 complex; CECR2-containing-remodeling factor complex
Assembly: Heterodimer

Chromatin remodelling complex which plays a role in neural tube closure and reproduction. CERF complex facilitates the perturbation of chromatin structure in an ATP-dependent manner.

Gene Ontology: CERF complex (GO:0090537); chromatin remodeling (GO:0006338); ATPase-dependent chromatin remodeler activity (GO:0140658)

Components:
SMARCA1 (SWI/SNF-related matrix-associated actin-dependent regulator of chromatin subfamily A member 1, UniProt P28370-1), 1 copy
CECR2 (Chromatin remodeling regulator CECR2, UniProt Q9BXF3), 1 copy

Disease: Cat-eye syndrome [MONDO:0007276]: characterized clinically by the combination of coloboma of the iris and anal atresia with fistula, downslanting palpebral fissures, preauricular tags and/or pits, frequent occurrence of heart and renal malformations, and normal or near-normal mental development. A small supernumerary chromosome (smaller than chromosome 21) is present, frequently has two centromeres, is bisatellited, and represents an inv dup(22)(q11). A duplication of CECR2 can be found in this condition.; Isolated anencephaly/exencephaly [MONDO:0008791]: an extreme form of neural tube defect, which has been associated with variation in several genes. Believed to be of autosomal recessive inheritance.
EC: 3.6.4.-
Rhea reactions: RHEA:13065
Evidence: physical interaction evidence used in manual assertion (ECO:0000353); intact:EBI-11784706
References: PMID 15640247